Caption: LHR positive MA-10 cells expressing the myc-hLHR and myc-ERK2 and LHR negative I-10 cells expressing ERK2-GFP and EGFR-GFP were co-cultured as indicated. Human CG binds only to the LHR in MA-10 cells (arrow labeled A) and any changes in the phosphorylation of ERK2-GFP or EGFR-GFP must occur through an indirect effect that involves an hCG-dependent increase in the release of MA-10 cell soluble, diffusible factors that act on I-10 cells and/or an hCG-dependent increases in MA-10/I-10 cell contacts (arrow labeled B). In contrast the phosphorylation of myc-ERK2 can be mediated by an intracellular pathway directly stimulated by hCG in MA-10 cells (arrow labeled A) or by the indirect pathway involving increased cell contact or release of diffusible factors acting on the originating MA-10 cells (arrow labeled C).This figure is modified from a similar figure first published in reference [].
Paper: A co-coculture system reveals the involvement of intercellular pathways as mediators of the lutropin receptor (LHR)-stimulated ERK1/2 phosphorylation in Leydig cells. Koji Shiraishi, et al. Exp Cell Res. ;314(1):25-37. PMC2180420, F1
Pathway figure: A co-coculture system reveals the involvement of intercellular pathways as mediators of the lutropin receptor (LHR)-stimulated ERK1/2 phosphorylation in Leydig cells
